BioModels MODEL2021747594: Ma2007_HumanMetabol_wEnergy (part 7 of 13)

Publication: PMID 17882155

591. R00847: ATP + Glycerol => ADP + sn-Glycerol 3-phosphate
592. R01350: Glycerol + Fatty acid => Triacylglycerol
593. R01036: Glycerol + NAD+ <=> D-Glyceraldehyde + NADH + H+
594. R01041: Glycerol + NADP+ <=> D-Glyceraldehyde + NADPH + H+
595. RE3299: Phosphatidylcholine + L-Serine <=> Choline + Phosphatidylserine
596. R02114: Phosphatidylcholine + Sterol <=> 1-Acyl-sn-glycero-3-phosphocholine + Steryl ester
597. RE2793: Phosphatidylcholine + 1-O-alk-1'-enyl-2-lyso-phosphatidylethanolamine <=> 1-lyso-2-alkyl-phosphatidylcholine + 1-O-1'-alkenyl-2-acyl-phosphatidylethanolamine
598. R01310: Phosphatidylcholine + H2O => Phosphatidate + Choline
599. R01315: Phosphatidylcholine + H2O => 1-Acyl-sn-glycero-3-phosphocholine + Fatty acid
600. R05209: Diacylglycerol + H2O => Acylglycerol + Carboxylate
601. R01011: ATP + Glycerone => ADP + Glycerone phosphate
602. RE3329: Cholesterol + Phosphatidylcholine <=> 2-Acyl-sn-glycero-3-phosphocholine + Cholesterol ester
603. RE3330: Cholesterol + Phosphatidylcholine <=> 1-acyl-2-lyso-phosphatidylcholine + Cholesterol ester
604. RE2800: Ethanolamine + H+ + alk-1-enyl-2-lyso-glycerophosphate <=> H2O + 1-O-alk-1'-enyl-2-lyso-phosphatidylethanolamine
605. R01468: ATP + Ethanolamine => ADP + Ethanolamine phosphate
606. RE3302: Lipopolysaccharide <=> 1-acyl-2-lyso-phosphatidylserine
607. RE1197: CDPdiacylglycerol + Phosphatidylglycerol => CMP + Cardiolipin + H+
608. R06870: Ethanolamine phosphate + H2O <=> Ethanolamine + Orthophosphate
609. R02038: CTP + Ethanolamine phosphate => Pyrophosphate + CDPethanolamine
610. RE3298: Phosphatidylethanolamine + L-Serine <=> Ethanolamine + Phosphatidylserine
611. RE3380: Phosphatidylethanolamine + 1-Organyl-2-lyso-sn-glycero-3-phosphocholine <=> 2-lyso-phosphatidylethanolamine + 1-alkyl-2-acyl-sn-glycero-3-phosphocholine
612. R02051: Phosphatidylethanolamine + H2O => Ethanolamine + Phosphatidate
613. R02056: S-Adenosyl-L-methionine + Phosphatidylethanolamine => S-Adenosyl-L-homocysteine + Phosphatidyl-N-methylethanolamine
614. R02053: Phosphatidylethanolamine + H2O => 1-Acyl-sn-glycero-3-phosphoethanolamine + Fatty acid
615. R01799: CTP + Phosphatidate => Pyrophosphate + CDPdiacylglycerol
616. R02239: Phosphatidate + H2O => 1,2-Diacyl-sn-glycerol + Orthophosphate
617. R02241: Phosphatidate + CoA => 1-Acyl-sn-glycerol 3-phosphate + Acyl-CoA
618. RE3068: H2O + Phosphatidate <=> H+ + 1-Acyl-sn-glycerol 3-phosphate + Carboxylate
619. RE3067: H2O + Phosphatidate <=> H+ + 2-Acyl-sn-glycerol 3-phosphate + Carboxylate
620. R01369: Triacylglycerol + H2O => Diacylglycerol + Carboxylate
621. R02250: Triacylglycerol + H2O => 1,2-Diacyl-sn-glycerol + Fatty acid
622. R02251: Triacylglycerol + CoA => 1,2-Diacyl-sn-glycerol + Acyl-CoA
623. R01752: D-Glyceraldehyde + NAD+ + H2O <=> D-Glycerate + NADH + H+
624. R06871: Choline phosphate + H2O <=> Choline + Orthophosphate
625. R01890: CTP + Choline phosphate => Pyrophosphate + CDPcholine
626. R01321: CDPcholine + 1,2-Diacyl-sn-glycerol => CMP + Phosphatidylcholine
627. RE3267: CDPethanolamine + 1,2-Diacyl-sn-glycerol <=> CMP + Phosphatidylethanolamine + H+
628. R02240: ATP + 1,2-Diacyl-sn-glycerol => ADP + Phosphatidate
629. R02687: 1,2-Diacyl-sn-glycerol + H2O => Acylglycerol + Fatty acid
630. RE2965: 1,2-Diacyl-sn-glycerol + H2O <=> Acylglycerol + H+ + Carboxylate
631. R02688: 1,2-Diacyl-sn-glycerol + H2O => 2-Acylglycerol + Fatty acid
632. RE3516: H2O + sn-glycero-3-Phosphocholine + 2-Amino-4-hydroxy-6-(D-erythro-1,2,3-trihydroxypropyl)-7,8- + fatty aldehyde => Oxygen + Tetrahydropteridine + 1-Organyl-2-lyso-sn-glycero-3-phosphocholine
633. R01030: sn-glycero-3-Phosphocholine + H2O => Choline + sn-Glycerol 3-phosphate
634. R02760: 2,3-Dehydroacyl-CoA + 1-Acyl-sn-glycerol 3-phosphate => CoA + Phosphatidate
635. RE2805: CMP + H+ + Plasmenylcholine <=> CDPcholine + alk-1-enyl-acylglycerol
636. R01470: sn-glycero-3-Phosphoethanolamine + H2O <=> Ethanolamine + sn-Glycerol 3-phosphate
637. RE0066: S-Adenosyl-L-methionine + Phosphatidyl-N-methylethanolamine => S-Adenosyl-L-homocysteine + Phosphatidyl-N-dimethylethanolamine + H+
638. RE3045: H2O + 1-Alkyl-2-acetyl-sn-glycero-3-phosphate <=> Orthophosphate + 1-Alkyl-2-acetyl-sn-glycerol
639. R01351: Acylglycerol + H2O => Glycerol + Fatty acid
640. R01026: Acetylcholine + H2O => Choline + Acetate
641. R01352: 2-Acylglycerol + H2O => Glycerol + Fatty acid
642. RE3303: H2O + Phosphatidylserine <=> Lipopolysaccharide + H+ + Carboxylate
643. R02055: Phosphatidylserine => Phosphatidylethanolamine + CO2
644. RE3301: H2O + Phosphatidylserine <=> Phosphatidate + H+ + L-Serine
645. R04311: Acylglycerone phosphate + Long-chain alcohol <=> O-Alkylglycerone phosphate + Long-chain acid anion
646. RE2911: NADPH + H+ + Acylglycerone phosphate <=> NADP+ + 1-Acyl-sn-glycerol 3-phosphate
647. RE2977: NADPH + H+ + O-Alkylglycerone phosphate <=> NADP+ + 1-Alkyl-sn-glycero-3-phosphate
648. R04321: CDPcholine + 1-Alkyl-2-acetyl-sn-glycerol => CMP + 1-Alkyl-2-acetyl-sn-glycero-3-phosphocholine
649. RE3467: H2O + 1-Alkyl-2-acetyl-sn-glycerol <=> Acetate + H+ + alkylglycerol
650. RE2815: H2O + Phosphatidylglycerophosphate <=> Phosphatidylglycerol + Orthophosphate
651. RE3039: Acetyl-CoA + 1-Alkyl-sn-glycero-3-phosphate <=> CoA + 1-Alkyl-2-acetyl-sn-glycero-3-phosphate
652. RE2942: Acyl-CoA + 1-Alkyl-sn-glycero-3-phosphate <=> CoA + 1-Alkyl-2-acyl-sn-glycero-3-phosphate
653. R02746: 1-Acyl-sn-glycero-3-phosphocholine + H2O => sn-glycero-3-Phosphocholine + Fatty acid
654. R02747: 2-Acyl-sn-glycero-3-phosphocholine + H2O => sn-glycero-3-Phosphocholine + Fatty acid
655. RE3511: S-Adenosyl-L-methionine + Phosphatidyl-N-dimethylethanolamine => S-Adenosyl-L-homocysteine + Phosphatidylcholine
656. RE3378: H2O + 1-Organyl-2-lyso-sn-glycero-3-phosphocholine <=> Choline + H+ + 1-Alkyl-sn-glycero-3-phosphate
657. RE3037: Acetyl-CoA + 1-Organyl-2-lyso-sn-glycero-3-phosphocholine <=> CoA + 1-Alkyl-2-acetyl-sn-glycero-3-phosphocholine
658. R03416: 1-Acyl-sn-glycero-3-phosphoethanolamine + H2O => Fatty acid + sn-glycero-3-Phosphoethanolamine
659. RE3379: H2O + 1-Alkyl-2-acetyl-sn-glycero-3-phosphocholine <=> Choline phosphate + H+ + 1-Alkyl-2-acetyl-sn-glycerol
660. R04452: 1-Alkyl-2-acetyl-sn-glycero-3-phosphocholine + H2O => 1-Organyl-2-lyso-sn-glycero-3-phosphocholine + Acetate
661. R03616: 3-beta-D-Galactosyl-sn-glycerol + H2O => Galactose + Glycerol
662. R03417: 2-Acyl-sn-glycero-3-phosphoethanolamine + H2O => Fatty acid + sn-glycero-3-Phosphoethanolamine
663. RE2944: H2O + 1-Alkyl-2-acyl-sn-glycero-3-phosphate <=> Orthophosphate + 1-alkyl-2-acyl-sn-glycerol
664. R04470: Digalactosyl-diacylglycerol + H2O => 1,2-Diacyl-3-beta-D-galactosyl-sn-glycerol + Galactose
665. R05378: 2-Deoxy-5-keto-D-gluconic acid 6-phosphate <=> 3-Oxopropanoate + Glycerone phosphate
666. RE3509: (R)-glycerol 1-acetate + H2O + 2-Amino-4-hydroxy-6-(D-erythro-1,2,3-trihydroxypropyl)-7,8- + fatty aldehyde => Oxygen + Tetrahydropteridine + 1-Alkyl-2-acetyl-sn-glycerol
667. RE2802: CoA + plasmenate <=> Acyl-CoA + alk-1-enyl-2-lyso-glycerophosphate
668. RE2956: CDPcholine + 1-alkyl-2-acyl-sn-glycerol <=> CMP + H+ + 1-alkyl (or alkenyl)-2-acyl-sn-glycero-3-phosphocholine
669. RE2964: CDPethanolamine + 1-alkyl-2-acyl-sn-glycerol <=> CMP + H+ + alkylacylglycerophosphoethanolamine
670. RE2968: Acyl-CoA + 1-alkyl-2-acyl-sn-glycerol <=> CoA + alkyldiacylglycerol
671. RE2791: H2O + 1-O-1'-alkenyl-2-acyl-phosphatidylethanolamine <=> H+ + 1-O-alk-1'-enyl-2-lyso-phosphatidylethanolamine + Carboxylate
672. RE2970: ATP + alkylglycerol <=> ADP + H+ + 1-Alkyl-sn-glycero-3-phosphate
673. RE3517: H2O + NAD+ + fatty aldehyde <=> Fatty acid anion + NADH
674. RE2794: H2O + 1-O-alk-1'-enyl-2-lyso-phosphatidylethanolamine <=> Ethanolamine phosphate + H+ + alk-1-enyl-glycerol
675. RE2801: ADP + H+ + alk-1-enyl-2-lyso-glycerophosphate <=> ATP + alk-1-enyl-glycerol
676. RE2804: Orthophosphate + alk-1-enyl-acylglycerol <=> H2O + plasmenate
677. RE2790: NADH + Oxygen + H+ + plasmanylethanolamine <=> H2O + NAD+ + 1-O-1'-alkenyl-2-acyl-phosphatidylethanolamine
678. RE3305: H+ + 1-acyl-2-lyso-phosphatidylserine + Carboxylate <=> H2O + Phosphatidylserine
679. RE3304: H2O + 1-acyl-2-lyso-phosphatidylserine <=> H+ + glycerophosphoserine + Carboxylate
680. RE3024: H2O + 1-alkyl-2-acyl-sn-glycero-3-phosphocholine <=> H+ + 1-Organyl-2-lyso-sn-glycero-3-phosphocholine + Carboxylate
681. RE2429: Glycine + 2-Methylpropanoyl-CoA <=> CoA + H+ + isobutyrylglycine
682. R03654: ATP + Glycine + tRNA(Gly) => AMP + Pyrophosphate + Glycyl-tRNA(Gly)
683. R03425: Glycine + Lipoylprotein => S-Aminomethyldihydrolipoylprotein + CO2
684. R01221: Glycine + Tetrahydrofolate + NAD+ => 5,10-Methylenetetrahydrofolate + NH3 + CO2 + NADH + H+
685. R00366: Glycine + H2O + Oxygen => Glyoxylate + NH3 + H2O2
686. R00367: S-Adenosyl-L-methionine + Glycine => S-Adenosyl-L-homocysteine + Sarcosine
687. R00371: Acetyl-CoA + Glycine => CoA + L-2-Amino-3-oxobutanoic acid
688. R03038: ATP + L-Alanine + tRNA(Ala) <=> AMP + Pyrophosphate + L-Alanyl-tRNA
689. R00369: L-Alanine + Glyoxylate <=> Pyruvate + Glycine
690. RE1473: L-Alanine + Glutathione <=> gama-L-glutamyl-L-alanine + Cys-Gly
691. RE2031: Acetyl-CoA + L-Alanine <=> CoA + H+ + N-acetyl-L-alanine
692. R00565: L-Arginine + Glycine <=> L-Ornithine + Guanidinoacetate
693. R03662: ATP + L-Serine + tRNA(Ser) => AMP + Pyrophosphate + L-Seryl-tRNA(Ser)
694. R00220: L-Serine => Pyruvate + NH3
695. R00585: L-Serine + Pyruvate <=> Hydroxypyruvate + L-Alanine
696. R04125: Tetrahydrofolate + S-Aminomethyldihydrolipoylprotein => 5,10-Methylenetetrahydrofolate + NH3 + Dihydrolipoylprotein
697. R01025: Choline + Acceptor <=> Betaine aldehyde + Reduced acceptor
698. R00945: 5,10-Methylenetetrahydrofolate + Glycine + H2O => Tetrahydrofolate + L-Serine
699. R00465: Glycolate + NADP+ <=> Glyoxylate + NADPH
700. R00475: Glycolate + Oxygen => Glyoxylate + H2O2
701. R00717: Glycolate + NAD+ <=> Glyoxylate + NADH + H+
702. R01394: Hydroxypyruvate <=> 2-Hydroxy-3-oxopropanoate
703. R03663: ATP + L-Threonine + tRNA(Thr) => AMP + Pyrophosphate + L-Threonyl-tRNA(Thr)
704. R00751: L-Threonine => Glycine + Acetaldehyde
705. R01513: 3-Phospho-D-glycerate + NAD+ <=> 3-Phosphonooxypyruvate + NADH + H+
706. R00610: Sarcosine + H2O + Oxygen => Glycine + Formaldehyde + H2O2
707. R00611: Sarcosine + Acceptor + H2O => Glycine + Formaldehyde + Reduced acceptor
708. R00704: (R)-Lactate + NAD+ <=> Pyruvate + NADH + H+
709. R01388: D-Glycerate + NAD+ <=> Hydroxypyruvate + NADH + H+
710. R01392: D-Glycerate + NADP+ <=> Hydroxypyruvate + NADPH + H+
711. R01514: ATP + D-Glycerate => ADP + 3-Phospho-D-glycerate
712. R01881: ATP + Creatine <=> ADP + Phosphocreatine
713. R02567: Betaine aldehyde + FAD + H2O <=> FADH2 + Betaine
714. R01883: S-Adenosyl-L-methionine + Guanidinoacetate => S-Adenosyl-L-homocysteine + Creatine
715. R02821: Betaine + L-Homocysteine => N,N-Dimethylglycine + L-Methionine
716. R02527: (R)-Lactaldehyde + NAD+ <=> Methylglyoxal + NADH
717. R01334: 2-Phosphoglycolate + H2O => Glycolate + Orthophosphate
718. R00582: O-Phospho-L-serine + H2O => L-Serine + Orthophosphate
719. R04173: O-Phospho-L-serine + 2-Oxoglutarate <=> 3-Phosphonooxypyruvate + L-Glutamate
720. R01565: N,N-Dimethylglycine + Acceptor + H2O <=> Sarcosine + Formaldehyde + Reduced acceptor
721. RE2428: 2-Methylbutanoyl-CoA + Glycine <=> CoA + H+ + 2-methylbutyrylglycine
722. R02529: Aminoacetone + H2O + Oxygen => Methylglyoxal + NH3 + H2O2
723. RE2117: Arachidonyl-CoA + Glycine <=> CoA + H+ + N-arachidonoylglycine
724. RE2427: 3-Methylbutanoyl-CoA + Glycine <=> CoA + H+ + isovalerylglycine
725. R03815: Dihydrolipoylprotein + NADP+ <=> Lipoylprotein + NADPH
726. RE2111: 3-Methylcrotonyl-CoA + Glycine <=> CoA + H+ + 3-methylcrotonoylglycine
727. R01736: (R)-S-Lactoylglutathione + H2O => Glutathione + (R)-Lactate
728. R02530: (R)-S-Lactoylglutathione <=> Glutathione + Methylglyoxal
729. RE1276: H+ + L-2-Amino-3-oxobutanoic acid <=> CO2 + Aminoacetone
730. R06171: L-Allothreonine <=> Glycine + Acetaldehyde
731. R05085: O-Phospho-4-hydroxy-L-threonine + 2-Oxoglutarate <=> 2-Oxo-3-hydroxy-4-phosphobutanoate + L-Glutamate
732. RE2642: H2O + N-acetyl-L-alanine <=> Acetate + L-Alanine
733. R00200: ATP + Pyruvate => ADP + Phosphoenolpyruvate
734. R00209: Pyruvate + CoA + NAD+ => Acetyl-CoA + CO2 + NADH
735. R00210: Pyruvate + CoA + NADP+ => Acetyl-CoA + CO2 + NADPH
736. R00344: ATP + Pyruvate + HCO3- => ADP + Orthophosphate + Oxaloacetate
737. R01699: Pyruvate + Lipoamide => S-Acetyldihydrolipoamide + CO2
738. R02569: Acetyl-CoA + Dihydrolipoamide <=> CoA + S-Acetyldihydrolipoamide
739. R00227: Acetyl-CoA + H2O => CoA + Acetate
740. R00235: ATP + Acetate + CoA => AMP + Pyrophosphate + Acetyl-CoA
741. R00316: ATP + Acetate => Pyrophosphate + Acetyl adenylate
742. R00431: GTP + Oxaloacetate => GDP + Phosphoenolpyruvate + CO2
743. R00710: Acetaldehyde + NAD+ + H2O <=> Acetate + NADH + H+
744. R00711: Acetaldehyde + NADP+ + H2O <=> Acetate + NADPH + H+
745. R00959: D-Glucose 1-phosphate <=> alpha-D-Glucose 6-phosphate
746. R01015: (2R)-2-Hydroxy-3-(phosphonooxy)-propanal <=> Glycerone phosphate
747. R01061: (2R)-2-Hydroxy-3-(phosphonooxy)-propanal + Orthophosphate + NAD+ <=> 3-Phospho-D-glyceroyl phosphate + NADH + H+
748. R01063: (2R)-2-Hydroxy-3-(phosphonooxy)-propanal + Orthophosphate + NADP+ <=> 3-Phospho-D-glyceroyl phosphate + NADPH + H+
749. R00216: (S)-Malate + NADP+ => Pyruvate + CO2 + NADPH
750. R00214: (S)-Malate + NAD+ => Pyruvate + CO2 + NADH
751. R00196: (S)-Lactate + Ferricytochrome c <=> Pyruvate + Ferrocytochrome c
752. R00703: (S)-Lactate + NAD+ <=> Pyruvate + NADH + H+
753. R01512: ATP + 3-Phospho-D-glycerate <=> ADP + 3-Phospho-D-glyceroyl phosphate
754. R01600: ATP + beta-D-Glucose => ADP + beta-D-Glucose 6-phosphate
755. R00317: Acetyl phosphate + H2O => Acetate + Orthophosphate
756. R01515: 3-Phospho-D-glyceroyl phosphate + H2O => 3-Phospho-D-glycerate + Orthophosphate
757. R01662: 3-Phospho-D-glyceroyl phosphate <=> 2,3-Bisphospho-D-glycerate
758. R01602: alpha-D-Glucose <=> beta-D-Glucose
759. R01786: ATP + alpha-D-Glucose => ADP + alpha-D-Glucose 6-phosphate
760. R00746: Ethanol + NADP+ <=> Acetaldehyde + NADPH
761. R00754: Ethanol + NAD+ <=> Acetaldehyde + NADH + H+
762. R01698: Dihydrolipoamide + NAD+ <=> Lipoamide + NADH
763. R00658: 2-Phospho-D-glycerate <=> Phosphoenolpyruvate + H2O
764. R01518: 2-Phospho-D-glycerate <=> 3-Phospho-D-glycerate
765. R02731: D-Fructose 2,6-bisphosphate + H2O => beta-D-Fructose 6-phosphate + Orthophosphate
766. R01788: alpha-D-Glucose 6-phosphate + H2O => alpha-D-Glucose + Orthophosphate
767. R02739: alpha-D-Glucose 6-phosphate <=> beta-D-Glucose 6-phosphate
768. R02740: alpha-D-Glucose 6-phosphate <=> beta-D-Fructose 6-phosphate
769. R00006: 2-Acetolactate + CO2 => Pyruvate
770. R01516: 2,3-Bisphospho-D-glycerate + H2O => 3-Phospho-D-glycerate + Orthophosphate
771. RE0354: H2O + beta-D-Glucose 6-phosphate <=> beta-D-Glucose + Orthophosphate
772. R03321: beta-D-Glucose 6-phosphate <=> beta-D-Fructose 6-phosphate
773. R03270: 2-(alpha-Hydroxyethyl)thiamine diphosphate + Lipoamide => S-Acetyldihydrolipoamide + Thiamin diphosphate
774. R00014: 2-(alpha-Hydroxyethyl)thiamine diphosphate + CO2 => Thiamin diphosphate + Pyruvate
775. R02732: ATP + beta-D-Fructose 6-phosphate => ADP + D-Fructose 2,6-bisphosphate
776. R04779: ATP + beta-D-Fructose 6-phosphate => ADP + beta-D-Fructose 1,6-bisphosphate
777. R01070: beta-D-Fructose 1,6-bisphosphate <=> Glycerone phosphate + (2R)-2-Hydroxy-3-(phosphonooxy)-propanal
778. R04780: beta-D-Fructose 1,6-bisphosphate + H2O => beta-D-Fructose 6-phosphate + Orthophosphate
779. R00236: Acetyl adenylate + CoA => AMP + Acetyl-CoA
780. R05111: UDP-D-galactose + GA2 => UDP + GA1
781. R05116: CMP-N-acetylneuraminate + GD1b => CMP + GT1b
782. RE2722: 3'-Phosphoadenylyl sulfate + beta-D-Galactosyl-1,4-beta-D-glucosylceramide => Adenosine 3',5'-bisphosphate + H+ + Lactosylceramide sulfate
783. R03488: CMP-N-acetylneuraminate + beta-D-Galactosyl-1,4-beta-D-glucosylceramide => CMP + GM3
784. R03490: UDP-N-acetyl-D-galactosamine + beta-D-Galactosyl-1,4-beta-D-glucosylceramide => UDP + GA2
785. RE2723: UDP-N-acetyl-D-galactosamine + Lactosylceramide sulfate => H+ + UDP + ganglioside GA2 II3-sulfate
786. R04584: UDP-N-acetyl-D-galactosamine + GM3 => UDP + N-Acetyl-D-galactosaminyl-(N-acetylneuraminyl)-D-galactosyl-D-
787. R04583: CMP-N-acetylneuraminate + GM3 => CMP + GD3
788. R04586: N-Acetyl-D-galactosaminyl-(N-acetylneuraminyl)-D-galactosyl-D- + H2O <=> GM3 + N-Acetyl-D-galactosamine
789. R04631: UDP-D-galactose + N-Acetyl-D-galactosaminyl-(N-acetylneuraminyl)-D-galactosyl-D- => UDP + D-Galactosyl-N-acetyl-D-galactosaminyl-(N-acetylneuraminyl)-D-
790. R04633: D-Galactosyl-N-acetyl-D-galactosaminyl-(N-acetylneuraminyl)-D- + H2O <=> N-Acetyl-D-galactosaminyl-(N-acetylneuraminyl)-D-galactosyl-D- + Galactose
791. R04648: CMP-N-acetylneuraminate + D-Galactosyl-N-acetyl-D-galactosaminyl-(N-acetylneuraminyl)-D- => CMP + N-Acetylneuraminyl-D-galactosyl-N-acetyl-D-galactosaminyl-(N-
792. RE2788: UDP-N-acetyl-D-galactosamine + D-Galactosyl-N-acetyl-D-galactosaminyl-(N-acetylneuraminyl)-D- => H+ + UDP + GalNAc-GM1
793. R05944: GDP-L-fucose + D-Galactosyl-N-acetyl-D-galactosaminyl-(N-acetylneuraminyl)-D- <=> GDP + (Gal)2 (GalNAc)1 (Glc)1 (LFuc)1 (Neu5Ac)1 (Cer)1
794. R04660: CMP-N-acetylneuraminate + N-Acetylneuraminyl-D-galactosyl-N-acetyl-D-galactosaminyl-(N- <=> CMP + GT1a
795. R05945: CMP-N-acetylneuraminate + N-Acetylneuraminyl-D-galactosyl-N-acetyl-D-galactosaminyl-(N- <=> CMP + (Gal)2 (GalNAc)1 (Glc)1 (Neu5Ac)3 (Cer)1 (G00128)
796. R05109: UDP-N-acetyl-D-galactosamine + GD3 => UDP + GD2
797. R05947: CMP-N-acetylneuraminate + GD3 <=> CMP + NeuAc-alpha2->8NeuAc-alpha2->8NeuAc2->3LacCer
798. R05110: UDP-D-galactose + GD2 => UDP + GD1b
799. RE2721: GA2 <=> H+ + ganglioside GA2 III3-sulfate
800. R05957: CMP-N-acetylneuraminate + GA1 <=> CMP + (Gal)2 (GalNAc)1 (Glc)1 (Neu5Ac)1 (Cer)1
801. R05114: CMP-N-acetylneuraminate + GT1b <=> CMP + GQ1
802. R05951: CMP-N-acetylneuraminate + GT1b <=> CMP + (Gal)2 (GalNAc)1 (Glc)1 (Neu5Ac)4 (Cer)1 (G00129)
803. R05952: UDP-N-acetyl-D-galactosamine + NeuAc-alpha2->8NeuAc-alpha2->8NeuAc2->3LacCer => UDP + (Gal)1 (GalNAc)1 (Glc)1 (Neu5Ac)3 (Cer)1
804. RE2720: CMP-N-acetylneuraminate + ganglioside GQ1c <=> CMP + H+ + ganglioside GP1calpha
805. RE2724: ganglioside GA2 II3-sulfate <=> H+ + ganglioside GA2 II3,III3-bis-sulfate
806. R05953: UDP-D-galactose + (Gal)1 (GalNAc)1 (Glc)1 (Neu5Ac)3 (Cer)1 => UDP + (Gal)2 (GalNAc)1 (Glc)1 (Neu5Ac)3 (Cer)1 (G00120)
807. R05954: CMP-N-acetylneuraminate + (Gal)2 (GalNAc)1 (Glc)1 (Neu5Ac)3 (Cer)1 (G00120) <=> CMP + (Gal)2 (GalNAc)1 (Glc)1 (Neu5Ac)4 (Cer)1 (G00121)
808. R05955: CMP-N-acetylneuraminate + (Gal)2 (GalNAc)1 (Glc)1 (Neu5Ac)4 (Cer)1 (G00121) <=> CMP + (Gal)2 (GalNAc)1 (Glc)1 (Neu5Ac)5 (Cer)1
809. R05958: CMP-N-acetylneuraminate + (Gal)2 (GalNAc)1 (Glc)1 (Neu5Ac)1 (Cer)1 <=> CMP + (Gal)2 (GalNAc)1 (Glc)1 (Neu5Ac)2 (Cer)1 (G00126)
810. R05959: CMP-N-acetylneuraminate + (Gal)2 (GalNAc)1 (Glc)1 (Neu5Ac)1 (Cer)1 <=> CMP + (Gal)2 (GalNAc)1 (Glc)1 (Neu5Ac)2 (Cer)1 (G00127)
811. RE2730: UDP-D-galactose + beta-D-Galactosyl-1,4-beta-D-glucosylceramide => H+ + UDP + IsoGlobotriasyl ceramide
812. R04183: Globoside + N-Acetyl-D-galactosamine <=> N-Acetyl-D-galactosaminyl-N-Acetyl-D-galactosaminyl-1,3-D- + H2O
813. R05964: UDP-D-galactose + Globoside => UDP + (Gal)3 (GalNAc)1 (Glc)1 (Cer)1
814. R05961: H2O + Trihexosylceramide <=> alpha-D-Galactose + beta-D-Galactosyl-1,4-beta-D-glucosylceramide
815. R04184: Trihexosylceramide + N-Acetyl-D-galactosamine <=> Globoside + H2O
816. RE2731: UDP-N-acetyl-D-galactosamine + IsoGlobotriasyl ceramide => H+ + UDP + isoglobotetraosyl ceramide
817. RE2732: UDP-N-acetyl-D-galactosamine + isoglobotetraosyl ceramide => H+ + UDP + isoglobopentaosyl ceramide
818. R05967: CMP-N-acetylneuraminate + (Gal)3 (GalNAc)1 (Glc)1 (Cer)1 <=> CMP + (Gal)3 (GalNAc)1 (Glc)1 (Neu5Ac)1 (Cer)1
819. R05968: GDP-L-fucose + (Gal)3 (GalNAc)1 (Glc)1 (Cer)1 <=> GDP + (Gal)3 (GalNAc)1 (Glc)1 (LFuc)1 (Cer)1
820. R05902: UDP-N-acetyl-D-glucosamine + (Gal)3 (GalNAc)1 (Glc)1 (Cer)1 => UDP + (Gal)3 (GalNAc)1 (Glc)1 (GlcNAc)1 (Cer)1
821. R05903: UDP-D-galactose + (Gal)3 (GalNAc)1 (Glc)1 (GlcNAc)1 (Cer)1 => UDP + (Gal)4 (GalNAc)1 (Glc)1 (GlcNAc)1 (Cer)1
822. R05904: GDP-L-fucose + (Gal)4 (GalNAc)1 (Glc)1 (GlcNAc)1 (Cer)1 <=> GDP + (Gal)4 (GalNAc)1 (Glc)1 (GlcNAc)1 (LFuc)1 (Cer)1
823. R04610: UDP-D-galactose + N-Acetyl-D-glucosaminyl-1,3-beta-D-galactosyl-1,4-D- => UDP + 1,3-beta-D-Galactosyl-N-acetyl-D-glucosaminyl-1,3-beta-D-galactosyl-
824. R06156: GDP-L-fucose + 1,3-beta-D-Galactosyl-N-acetyl-D-glucosaminyl-1,3-beta-D-galactosyl- <=> GDP + Fuc-alpha1->2Gal-beta1->3GlcNAc-beta1->3Gal-beta1->4Glc-beta1-1'Cer
825. R06169: UDP-D-galactose + 1,3-beta-D-Galactosyl-N-acetyl-D-glucosaminyl-1,3-beta-D-galactosyl- => UDP + (Gal)3 (Glc)1 (GlcNAc)1 (Cer)1 (G00038)
826. R06155: GDP-L-fucose + 1,3-beta-D-Galactosyl-N-acetyl-D-glucosaminyl-1,3-beta-D-galactosyl- <=> GDP + (Gal)2 (Glc)1 (GlcNAc)1 (LFuc)1 (Cer)1 (G00046)
827. R06153: CMP-N-acetylneuraminate + 1,3-beta-D-Galactosyl-N-acetyl-D-glucosaminyl-1,3-beta-D-galactosyl- <=> CMP + (Gal)2 (Glc)1 (GlcNAc)1 (Neu5Ac)1 (Cer)1 (G00047)
828. R06164: GDP-L-fucose + Gal-alpha1->3(Fuc-alpha1->2)Gal-beta1->3GlcNAc-beta1->3LacCer <=> GDP + (Gal)3 (Glc)1 (GlcNAc)1 (LFuc)2 (Cer)1
829. R06168: UDP-D-galactose + Fuc-alpha1->2Gal-beta1->3GlcNAc-beta1->3Gal-beta1->4Glc-beta1-1'Cer => UDP + Gal-alpha1->3(Fuc-alpha1->2)Gal-beta1->3GlcNAc-beta1->3LacCer
830. R06167: UDP-N-acetyl-D-galactosamine + Fuc-alpha1->2Gal-beta1->3GlcNAc-beta1->3Gal-beta1->4Glc-beta1-1'Cer => UDP + (Gal)2 (GalNAc)1 (Glc)1 (GlcNAc)1 (LFuc)1 (Cer)1
831. R06163: GDP-L-fucose + Fuc-alpha1->2Gal-beta1->3GlcNAc-beta1->3Gal-beta1->4Glc-beta1-1'Cer <=> GDP + (Gal)2 (Glc)1 (GlcNAc)1 (LFuc)2 (Cer)1 (G00045)
832. R06170: GDP-L-fucose + (Gal)3 (Glc)1 (GlcNAc)1 (Cer)1 (G00038) <=> GDP + Gal-alpha1->3(Fuc-alpha1->2)Gal-beta1->3GlcNAc-beta1->3LacCer
833. R06162: GDP-L-fucose + (Gal)2 (GalNAc)1 (Glc)1 (GlcNAc)1 (LFuc)1 (Cer)1 <=> GDP + (Gal)2 (GalNAc)1 (Glc)1 (GlcNAc)1 (LFuc)2 (Cer)1
834. R06165: GDP-L-fucose + (Gal)2 (Glc)1 (GlcNAc)1 (Neu5Ac)1 (Cer)1 (G00047) <=> GDP + (Gal)2 (Glc)1 (GlcNAc)1 (LFuc)1 (Neu5Ac)1 (Cer)1 (G00048)
835. R05977: UDP-D-galactose + N-Acetyl-D-glucosaminyl-1,3-beta-D-galactosyl-1,4-D- => UDP + beta-D-Galactosyl-1,4-N-acetyl-beta-D-glucosaminyl-1,3-beta-D-
836. R04659: UDP-N-acetyl-D-glucosamine + beta-D-Galactosyl-1,4-N-acetyl-beta-D-glucosaminyl-1,3-beta-D- => UDP + N-Acetyl-D-glucosaminyl-1,3-beta-D-galactosyl-1,4-N-acetyl-beta-D-
837. R05978: UDP-D-galactose + beta-D-Galactosyl-1,4-N-acetyl-beta-D-glucosaminyl-1,3-beta-D- => UDP + (Gal)3 (Glc)1 (GlcNAc)1 (Cer)1 (G00051)
838. R06024: GDP-L-fucose + beta-D-Galactosyl-1,4-N-acetyl-beta-D-glucosaminyl-1,3-beta-D- <=> GDP + (Gal)2 (Glc)1 (GlcNAc)1 (LFuc)1 (Cer)1 (G00055)
839. R06025: GDP-L-fucose + beta-D-Galactosyl-1,4-N-acetyl-beta-D-glucosaminyl-1,3-beta-D- <=> GDP + (Gal)2 (Glc)1 (GlcNAc)1 (LFuc)1 (Cer)1 (G00060)
840. R06215: CMP-N-acetylneuraminate + beta-D-Galactosyl-1,4-N-acetyl-beta-D-glucosaminyl-1,3-beta-D- <=> CMP + (Gal)2 (Glc)1 (GlcNAc)1 (Neu5Ac)1 (Cer)1 (G00061)
841. R06075: GDP-L-fucose + alpha-N-Acetylneuraminyl-2,3-beta-D-galactosyl-1,4-N-acetyl-beta-D- <=> GDP + (Gal)2 (Glc)1 (GlcNAc)1 (LFuc)1 (Neu5Ac)1 (Cer)1 (G00063)
842. R06032: CMP-N-acetylneuraminate + alpha-N-Acetylneuraminyl-2,3-beta-D-galactosyl-1,4-N-acetyl-beta-D- <=> CMP + (Gal)2 (Glc)1 (GlcNAc)1 (Neu5Ac)2 (Cer)1
843. R06033: UDP-D-galactose + N-Acetyl-D-glucosaminyl-1,3-beta-D-galactosyl-1,4-N-acetyl-beta-D- => UDP + (Gal)3 (Glc)1 (GlcNAc)2 (Cer)1
844. R06198: UDP-D-galactose + Type A glycolipid => UDP + (Gal)3 (GalNAc)1 (Glc)1 (GlcNAc)1 (LFuc)1 (Cer)1
845. R06027: GDP-L-fucose + (Gal)3 (Glc)1 (GlcNAc)1 (Cer)1 (G00051) <=> GDP + (Gal)3 (Glc)1 (GlcNAc)1 (LFuc)1 (Cer)1
846. R06187: UDP-N-acetyl-D-galactosamine + (Gal)2 (Glc)1 (GlcNAc)1 (LFuc)1 (Cer)1 (G00055) => UDP + Type A glycolipid
847. R06029: UDP-D-galactose + (Gal)2 (Glc)1 (GlcNAc)1 (LFuc)1 (Cer)1 (G00055) => UDP + (Gal)3 (Glc)1 (GlcNAc)1 (LFuc)1 (Cer)1
848. R06095: GDP-L-fucose + (Gal)2 (Glc)1 (GlcNAc)1 (LFuc)1 (Cer)1 (G00055) <=> GDP + (Gal)2 (Glc)1 (GlcNAc)1 (LFuc)2 (Cer)1 (G00056)
849. R06031: GDP-L-fucose + (Gal)3 (GalNAc)1 (Glc)1 (GlcNAc)1 (LFuc)1 (Cer)1 <=> GDP + (Gal)3 (GalNAc)1 (Glc)1 (GlcNAc)1 (LFuc)2 (Cer)1
850. R06197: UDP-N-acetyl-D-galactosamine + (Gal)3 (GalNAc)1 (Glc)1 (GlcNAc)1 (LFuc)2 (Cer)1 => UDP + (Gal)3 (GalNAc)2 (Glc)1 (GlcNAc)1 (LFuc)2 (Cer)1
851. R05974: UDP-N-acetyl-D-glucosamine + (Gal)3 (Glc)1 (GlcNAc)2 (Cer)1 => UDP + (Gal)3 (Glc)1 (GlcNAc)3 (Cer)1 (G00068)
852. R06035: GDP-L-fucose + (Gal)3 (Glc)1 (GlcNAc)2 (Cer)1 <=> GDP + (Gal)3 (Glc)1 (GlcNAc)2 (LFuc)1 (Cer)1 (G00071)
853. R06230: GDP-L-fucose + (Gal)3 (Glc)1 (GlcNAc)2 (Cer)1 <=> GDP + (Gal)3 (Glc)1 (GlcNAc)2 (LFuc)1 (Cer)1 (G00076)
854. R06189: UDP-N-acetyl-D-glucosamine + (Gal)3 (Glc)1 (GlcNAc)2 (Cer)1 => UDP + (Gal)3 (Glc)1 (GlcNAc)3 (Cer)1 (G00077)
855. R06216: CMP-N-acetylneuraminate + (Gal)3 (Glc)1 (GlcNAc)2 (Cer)1 <=> CMP + (Gal)3 (Glc)1 (GlcNAc)2 (Neu5Ac)1 (Cer)1 (G00087)
856. R06037: CMP-N-acetylneuraminate + (Gal)3 (Glc)1 (GlcNAc)2 (Cer)1 <=> CMP + (Gal)3 (Glc)1 (GlcNAc)2 (Neu5Ac)1 (Cer)1 (G00088)
857. R06038: GDP-L-fucose + (Gal)3 (Glc)1 (GlcNAc)2 (Cer)1 <=> GDP + (Gal)3 (Glc)1 (GlcNAc)2 (LFuc)1 (Cer)1 (G00089)
858. R06097: UDP-D-galactose + (Gal)3 (Glc)1 (GlcNAc)3 (Cer)1 (G00068) => UDP + (Gal)4 (Glc)1 (GlcNAc)3 (Cer)1 (G00069)
859. R06039: GDP-L-fucose + (Gal)4 (Glc)1 (GlcNAc)3 (Cer)1 (G00069) <=> GDP + (Gal)4 (Glc)1 (GlcNAc)3 (LFuc)1 (Cer)1 (G00084)
860. R06193: UDP-N-acetyl-D-galactosamine + (Gal)3 (Glc)1 (GlcNAc)2 (LFuc)1 (Cer)1 (G00071) => UDP + (Gal)3 (GalNAc)1 (Glc)1 (GlcNAc)2 (LFuc)1 (Cer)1
861. R06076: GDP-L-fucose + (Gal)3 (Glc)1 (GlcNAc)2 (LFuc)1 (Cer)1 (G00071) <=> GDP + (Gal)3 (Glc)1 (GlcNAc)2 (LFuc)2 (Cer)1 (G00081)
862. R06190: UDP-D-galactose + (Gal)3 (Glc)1 (GlcNAc)2 (LFuc)1 (Cer)1 (G00071) => UDP + (Gal)4 (Glc)1 (GlcNAc)2 (LFuc)1 (Cer)1
863. R06192: UDP-D-galactose + (Gal)3 (GalNAc)1 (Glc)1 (GlcNAc)2 (LFuc)1 (Cer)1 => UDP + (Gal)4 (GalNAc)1 (Glc)1 (GlcNAc)2 (LFuc)1 (Cer)1
864. R06041: GDP-L-fucose + (Gal)4 (GalNAc)1 (Glc)1 (GlcNAc)2 (LFuc)1 (Cer)1 <=> GDP + (Gal)4 (GalNAc)1 (Glc)1 (GlcNAc)2 (LFuc)2 (Cer)1
865. R06191: UDP-N-acetyl-D-galactosamine + (Gal)4 (GalNAc)1 (Glc)1 (GlcNAc)2 (LFuc)2 (Cer)1 => UDP + (Gal)4 (GalNAc)2 (Glc)1 (GlcNAc)2 (LFuc)2 (Cer)1
866. R06021: UDP-D-galactose + (Gal)3 (Glc)1 (GlcNAc)3 (Cer)1 (G00077) => UDP + (Gal)4 (Glc)1 (GlcNAc)3 (Cer)1 (G00078)
867. R06227: GDP-L-fucose + (Gal)3 (Glc)1 (GlcNAc)2 (LFuc)2 (Cer)1 (G00081) <=> GDP + (Gal)3 (Glc)1 (GlcNAc)2 (LFuc)3 (Cer)1
868. R06222: GDP-L-fucose + (Gal)4 (Glc)1 (GlcNAc)3 (LFuc)1 (Cer)1 (G00084) <=> GDP + (Gal)4 (Glc)1 (GlcNAc)3 (LFuc)2 (Cer)1 (G00085)
869. R06224: GDP-L-fucose + (Gal)4 (Glc)1 (GlcNAc)3 (LFuc)2 (Cer)1 (G00085) <=> GDP + (Gal)4 (Glc)1 (GlcNAc)3 (LFuc)3 (Cer)1
870. R06221: GDP-L-fucose + (Gal)3 (Glc)1 (GlcNAc)2 (LFuc)1 (Cer)1 (G00089) <=> GDP + (Gal)3 (Glc)1 (GlcNAc)2 (LFuc)2 (Cer)1 (G00090)
871. R06232: CMP-N-acetylneuraminate + (Gal)3 (Glc)1 (GlcNAc)2 (LFuc)1 (Cer)1 (G00089) <=> CMP + (Gal)3 (Glc)1 (GlcNAc)2 (LFuc)1 (Neu5Ac)1 (Cer)1
872. R06086: GDP-L-fucose + (Gal)4 (Glc)1 (GlcNAc)3 (LFuc)1 (Cer)1 (G04561) <=> GDP + (Gal)4 (Glc)1 (GlcNAc)3 (LFuc)2 (Cer)1 (G00079)
873. R01281: Palmitoyl-CoA + L-Serine => 3-Dehydrosphinganine + CoA + CO2
874. R01493: N-Acylsphingosine + H2O => Carboxylate + Sphingosine
875. R01494: N-Acylsphingosine + H2O => Fatty acid + Sphingosine
876. R01891: CDPcholine + N-Acylsphingosine => CMP + Sphingomyelin
877. R01497: UDPglucose + N-Acylsphingosine => UDP + Glucosylceramide
878. RE2677: UDP-D-galactose + N-Acylsphingosine => H+ + UDP + Galactosylceramide
879. R01495: ATP + N-Acylsphingosine => ADP + Ceramide 1-phosphate
880. R01926: Sphingosine + ATP => Sphingosine 1-phosphate + ADP
881. R02541: Sphingomyelin + H2O => N-Acylsphingosine + Choline phosphate
882. R02976: ATP + Sphinganine => ADP + Sphinganine 1-phosphate
883. R02978: Sphinganine + NADP+ <=> 3-Dehydrosphinganine + NADPH + H+
884. RE2667: Acyl-CoA + Sphinganine <=> CoA + H+ + Dihydroceramide
885. R02464: Sphinganine 1-phosphate <=> Ethanolamine phosphate + Hexadecanal
886. R06520: Sphinganine 1-phosphate + H2O <=> Sphinganine + Orthophosphate
887. R01498: Glucosylceramide + H2O => D-Glucose + N-Acylsphingosine
888. RE2680: UDP-D-galactose + Glucosylceramide => H+ + UDP + beta-D-Galactosyl-1,4-beta-D-glucosylceramide
889. R03355: beta-D-Galactosyl-1,4-beta-D-glucosylceramide + H2O => Glucosylceramide + beta-D-Galactose
890. RE2717: H2O + Psychosine <=> D-Galactose + Sphingosine
891. RE2718: 3'-Phosphoadenylyl sulfate + Psychosine => Adenosine 3',5'-bisphosphate + H+ + Psychosine sulfate
892. R03617: Galactosylceramide + H2O => beta-D-Galactose + N-Acylsphingosine
893. R04017: 3'-Phosphoadenylyl sulfate + Galactosylceramide => Adenosine 3',5'-bisphosphate + Sulfatide
894. RE2666: UDP-D-galactose + Galactosylceramide => H+ + UDP + Digalactosylceramide
895. R04018: Galactosylceramide + N-Acetylneuraminate <=> GM4 + H2O